Genome polyprotein (UniProt P29991, HMDBP14383)

Organism: Dengue virus 2 16681-PDK53
EC: 3.4.21.91, 3.6.1.15, 3.6.4.13, 2.1.1.56, 2.1.1.57, 2.7.7.48
Specific function: Plays a role in virus budding by binding to the cell membrane and gathering the viral RNA into a nucleocapsid that forms the core of a mature virus particle. During virus entry, may induce genome penetration into the host cytoplasm after hemifusion induced by the surface proteins. Can migrate to the cell nucleus where it modulates host functions. Overcomes the anti-viral effects of host EXOC1 by sequestering and degrading the latter through the proteasome degradation pathway.Inhibits RNA silencing by interfering with host Dicer.Prevents premature fusion activity of envelope proteins in trans-Golgi by binding to envelope protein E at pH6.0. After virion release in extracellular space, gets dissociated from E dimers.Acts as a chaperone for envelope protein E during intracellular virion assembly by masking and inactivating envelope protein E fusion peptide. prM is the only viral peptide matured by host furin in the trans-Golgi network probably to avoid catastrophic activation of the viral fusion activity in acidic Golgi compartment prior to virion release. prM-E cleavage is inefficient, and many virions are only partially matured. These uncleaved prM would play a role in immune evasion.May play a role in virus budding. Exerts cytotoxic effects by activating a mitochondrial apoptotic pathway through M ectodomain. May display a viroporin activity.Binds to host cell surface receptor and mediates fusion between viral and cellular membranes. Envelope protein is synthesized in the endoplasmic reticulum in the form of heterodimer with protein prM. They play a role in virion budding in the ER, and the newly formed immature particle is covered with 60 spikes composed of heterodimer between precursor prM and envelope protein E. The virion is transported to the Golgi apparatus where the low pH causes dissociation of PrM-E heterodimers and formation of E homodimers. prM-E cleavage is inefficient, and many virions are only partially matured. These uncleaved prM would play a role in immune evasion.Involved in immune evasion, pathogenesis and viral replication. Once cleaved off the polyprotein, is targeted to three destinations: the viral replication cycle, the plasma membrane and the extracellular compartment. Essential for viral replication. Required for formation of the replication complex and recruitment of other non-structural proteins to the ER-derived membrane structures. Excreted as a hexameric lipoparticle that plays a role against host immune response. Antagonizing the complement function. Binds to the host macrophages and dendritic cells. Inhibits signal transduction originating from Toll-like receptor 3 (TLR3).Disrupts the host endothelial glycocalyx layer of host pulmonary microvascular endothelial cells, inducing degradation of sialic acid and shedding of heparan sulfate proteoglycans. NS1 induces expression of sialidases, heparanase, and activates cathepsin L, which activates heparanase via enzymatic cleavage. These effects are probably linked to the endothelial hyperpermeability observed in severe dengue disease.Component of the viral RNA replication complex that functions in virion assembly and antagonizes the host immune response.Required cofactor for the serine protease function of NS3. May have membrane-destabilizing activity and form viroporins (By similarity).Displays three enzymatic activities: serine protease, NTPase and RNA helicase. NS3 serine protease, in association with NS2B, performs its autocleavage and cleaves the polyprotein at dibasic sites in the cytoplasm: C-prM, NS2A-NS2B, NS2B-NS3, NS3-NS4A, NS4A-2K and NS4B-NS5. NS3 RNA helicase binds RNA and unwinds dsRNA in the 3' to 5' direction.Regulates the ATPase activity of the NS3 helicase activity. NS4A allows NS3 helicase to conserve energy during unwinding. Plays a role in the inhibition of the host innate immune response. Interacts with host MAVS and thereby prevents the interaction between DDX58 and MAVS. In turn, IFN-beta production is impaired. Interacts with host AUP1 which mediates induction of lipophagy in host cells and facilitates production of virus progeny particles (PubMed:29902443).Functions as a signal peptide for NS4B and is required for the interferon antagonism activity of the latter.Induces the formation of ER-derived membrane vesicles where the viral replication takes place. Inhibits interferon (IFN)-induced host STAT1 phosphorylation and nuclear translocation, thereby preventing the establishment of cellular antiviral state by blocking the IFN-alpha/beta pathway.Replicates the viral (+) and (-) RNA genome, and performs the capping of genomes in the cytoplasm. NS5 methylates viral RNA cap at guanine N-7 and ribose 2'-O positions. Besides its role in RNA genome replication, also prevents the establishment of cellular antiviral state by blocking the interferon-alpha/beta (IFN-alpha/beta) signaling pathway. Inhibits host TYK2 and STAT2 phosphorylation, thereby preventing activation of JAK-STAT signaling pathway (By similarity). May reduce immune responses by preventing the recruitment of the host PAF1 complex to interferon-responsive genes (By similarity).
Domains: FtsJ (PF01728), Flavi_DEAD (PF07652), Flavi_capsid (PF01003), Flavi_glycop_C (PF02832), Flavi_glycoprot (PF00869), Flavi_M (PF01004), Flavi_NS1 (PF00948), Flavi_NS2A (PF01005), Flavi_NS2B (PF01002), Flavi_NS4A (PF01350), Flavi_NS4B (PF01349), Flavi_NS5 (PF00972), Flavi_propep (PF01570), Peptidase_S7 (PF00949)

Gene Ontology:
Biological process: suppression by virus of host MAVS activity; fusion of virus membrane with host endosome membrane; viral RNA genome replication; clathrin-dependent endocytosis of virus by host cell; induction by virus of host autophagy; pore formation by virus in membrane of host cell; suppression by virus of host STAT2 activity; suppression by virus of host TYK2 activity; virion attachment to host cell; protein oligomerization; suppression by virus of host type I interferon-mediated signaling pathway
Cellular component: integral to membrane of host cell; host cell nucleus; integral to membrane; host cell endoplasmic reticulum membrane; virion membrane; viral capsid; host cell mitochondrion; viral envelope; host cell perinuclear region of cytoplasm; extracellular region
Molecular function: serine-type endopeptidase activity; ion channel activity; RNA-directed RNA polymerase activity; structural molecule activity; mRNA (nucleoside-2'-O-)-methyltransferase activity; mRNA (guanine-N7-)-methyltransferase activity; protein dimerization activity; nucleoside-triphosphatase activity; double-stranded RNA binding; RNA helicase activity; ATP binding; metal ion binding

References:
PMID 1312269, PMID 18264114, PMID 26562291, PMID 29902443, PMID 19101564